L-methionine biosynthesis via de novo pathway in Thermotoga petrophila (strain ATCC BAA-488 / DSM 13995 / JCM 10881 / RKU-1)

Class: Amino-acid biosynthesis

Sub-pathway: L-methionine from L-homocysteine (MetE route)
Step 1 of 1: 5-methyltetrahydropteroyltriglutamate--homocysteine methyltransferase, gene metE (Tpet_1489), UniProt A5IMS4, EC 2.1.1.14
  5-methyltetrahydropteroyltri-L-glutamate + L-homocysteine = tetrahydropteroyltri-L-glutamate + L-methionine [RHEA:21196]
  Cofactors: Zn(2+)
  Function: Catalyzes the transfer of a methyl group from 5-methyltetrahydrofolate to homocysteine resulting in methionine formation.
  Evidence for the pathway: by sequence model

Sub-pathway: O-acetyl-L-homoserine from L-homoserine
Step 1 of 1: Homoserine O-acetyltransferase, gene metAA (Tpet_0046), UniProt A5IIQ2, EC 2.3.1.31
  L-homoserine + acetyl-CoA = O-acetyl-L-homoserine + CoA [RHEA:13701] PMID:28581482
  Location: Cytoplasm
  Function: Transfers an acetyl group from acetyl-CoA to L-homoserine, forming acetyl-L-homoserine.
  Evidence for the pathway: by sequence model
